Gene cluster studied by experiment.
Organism: Bacteroides ovatus
Genome: AAXF02000047.1, 109596-128600
Loci: BACOVA_02087-BACOVA_02097
Evidence: mass spectrometry, sequence homology analysis
PMID: 30246424

Genes in order:

BACOVA_02087, 1-201 (-): hypothetical protein
BACOVA_02088, 174-1364 (-): N-acylglucosamine 2-epimerase
BACOVA_02089, 1377-2750 (-): transporter, TC 2.A.2.3.6
BACOVA_02090, 2780-3997 (-): CAZyme, GH130_1
BACOVA_02091, 3994-6204 (-): CAZyme, GH36
BACOVA_02092, 6211-7311 (-): CAZyme, GH26
BACOVA_02093, 7329-8411 (-): CAZyme, GH26
BACOVA_02094, 8431-9564 (-): hypothetical protein
BACOVA_02095, 9657-11468 (-): SusD family protein
BACOVA_02096, 11495-14743 (-): transporter, TC 1.B.14.6.1
BACOVA_02097, 15076-19005 (+): transcription factor, HTH_AraC,HTH_AraC,DBD-SUPERFAMILY + 0036286,DBD-SUPERFAMILY + 0035607
BACOVA_02098, 18979-19005 (-): hypothetical protein

Together, these records describe beta-mannan degradation locus of Bacteroides ovatus (PUL0167).